MNXR199898: reaction in the MetaNetX namespace

Reaction: diphosphate (MNXM11) + (2R)-2,4-dihydroxybutanoyl-CoA (MNXM1559804) + AMP (MNXM728294) = (2R)-2,4-dihydroxybutanoate (MNXM1559803) + ATP (MNXM3) + CoA (MNXM727276)
Mass and charge balanced.
Compounds:
- diphosphate (MNXM11; chebi:33019), HO7P2, charge -3, SMILES [H]OP(=O)([O-])OP(=O)([O-])[O-]
- (2R)-2,4-dihydroxybutanoyl-CoA (MNXM1559804; metacycM:CPD-25709), C25H38N7O19P3S, charge -4, SMILES CC(C)(COP(=O)([O-])OP(=O)([O-])OC[C@H]1O[C@@H](N2C=NC3=C2N=CN=C3N)[C@H](O)[C@@H]1OP(=O)([O-])[O-])[C@@H](O)C(=O)NCCC(=O)NCCSC(=O)[C@H](O)CCO
- AMP (MNXM728294; chebi:456215), C10H12N5O7P, charge -2, SMILES NC1=NC=NC2=C1N=CN2[C@@H]1O[C@H](COP(=O)([O-])[O-])[C@@H](O)[C@H]1O
- (2R)-2,4-dihydroxybutanoate (MNXM1559803; metacycM:CPD-25708), C4H7O4, charge -1, SMILES O=C([O-])[C@H](O)CCO
- ATP (MNXM3; chebi:30616), C10H12N5O13P3, charge -4, SMILES NC1=NC=NC2=C1N=CN2[C@@H]1O[C@H](COP(=O)([O-])OP(=O)([O-])OP(=O)([O-])[O-])[C@@H](O)[C@H]1O
- CoA (MNXM727276; chebi:57287), C21H32N7O16P3S, charge -4, SMILES CC(C)(COP(=O)([O-])OP(=O)([O-])OC[C@H]1O[C@@H](N2C=NC3=C2N=CN=C3N)[C@H](O)[C@@H]1OP(=O)([O-])[O-])[C@@H](O)C(=O)NCCC(=O)NCCS
EC numbers: 6.2.1

The same reaction in each source database:
- MetaCyc RXN-23226: (2R)-2,4-dihydroxybutanoate + coenzyme A + ATP => (2R)-2,4-dihydroxybutanoyl-CoA + AMP + diphosphate
